Alanine, aspartate and glutamate metabolism (pathway)

ModelSEED model template for fungi. Each reaction is followed by the functional roles that bring it into a model.

H2O + L-Glutamine => NH3 + L-Glutamate (rxn00189; conditional)
  requires: Glutaminase (EC 3.5.1.2) OR Glutamine amidotransferase chain of NAD synthetase OR asparagine synthase (glutamine-hydrolysing) (EC 6.3.5.4)
L-Glutamate + H+ => CO2 + GABA (rxn00194; conditional)
  requires: Glutamate decarboxylase, mammalian 65 kDa isoform (EC 4.1.1.15) OR Glutamate decarboxylase (EC 4.1.1.15) OR Glutamate decarboxylase, eukaryotic type (EC 4.1.1.15)
2-Oxoglutarate + GABA <=> L-Glutamate + 4-Oxobutanoate (rxn01204; conditional)
  requires: Gamma-aminobutyrate:alpha-ketoglutarate aminotransferase (EC 2.6.1.19)
H2O + NAD + 4-Oxobutanoate => NADH + Succinate + 2 H+ (rxn00508; conditional)
  requires: Succinate-semialdehyde dehydrogenase [NAD] (EC 1.2.1.24)
H2O + 2 H+ + N-Carbamoyl-L-aspartate <=> CO2 + NH3 + L-Aspartate (rxn00341; conditional)
2-Oxoglutarate + L-Aspartate <=> L-Glutamate + Oxaloacetate (rxn00260; conditional)
  requires: Aspartate aminotransferase (EC 2.6.1.1)
Oxaloacetate + L-Alanine <=> Pyruvate + L-Aspartate (rxn00282; conditional)
H2O + O2 + L-Aspartate => NH3 + H2O2 + Oxaloacetate (rxn00262; conditional)
  requires: L-aspartate oxidase (EC 1.4.3.16) OR L-amino-acid oxidase (EC 1.4.3.2)
2 H2O + NAD + 1-Pyrroline-5-carboxylate <=> NADH + L-Glutamate + H+ (rxn00503; conditional)
  requires: Succinyl-CoA ligase [GDP-forming] alpha chain (EC 6.2.1.4) OR Delta-1-pyrroline-5-carboxylate dehydrogenase (EC 1.5.1.12)
2-Oxoglutarate + L-Alanine <=> Pyruvate + L-Glutamate (rxn00191; conditional)
  requires: Glutamate-pyruvate aminotransferase (EC 2.6.1.2)
Pyruvate + L-Glutamine <=> L-Alanine + 2-Oxoglutaramate (rxn00415; conditional)
H2O + 2-Oxoglutaramate <=> NH3 + 2-Oxoglutarate (rxn00200; conditional)
2 H2O + NADP + 1-Pyrroline-5-carboxylate <=> NADPH + L-Glutamate + H+ (rxn00504; conditional)
H2O + ATP + L-Aspartate + L-Glutamine => PPi + AMP + L-Glutamate + H+ + L-Asparagine (rxn00416; conditional)
  requires: Asparagine synthetase [glutamine-hydrolyzing] (EC 6.3.5.4) OR asparagine synthase (glutamine-hydrolysing) (EC 6.3.5.4)
H2O + L-Asparagine => NH3 + L-Aspartate (rxn00342; conditional)
  requires: L-asparaginase (EC 3.5.1.1)
L-Aspartate + H+ <=> CO2 + L-Alanine (rxn00279; conditional)
L-Alanine + Glyoxalate <=> Pyruvate + Glycine (rxn00272; conditional)
  requires: L-alanine:glyoxylate aminotransferase (EC 2.6.1.44) AND Serine--pyruvate aminotransferase (EC 2.6.1.51)
H2O + NAD + L-Alanine <=> NADH + NH3 + Pyruvate + H+ (rxn00278; conditional)
  requires: Alanine dehydrogenase (EC 1.4.1.1)
H2O + L-Glutamine + PRPP => PPi + L-Glutamate + 5-Phosphoribosylamine (rxn00790; conditional)
  requires: Amidophosphoribosyltransferase (EC 2.4.2.14)
H2O + 2-Oxosuccinamate <=> NH3 + Oxaloacetate (rxn00254; conditional)
H2O + O2 + D-Aspartate <=> NH3 + H2O2 + Oxaloacetate (rxn00263; conditional)
ATP + NH3 + L-Aspartate => PPi + AMP + H+ + L-Asparagine (rxn00340; conditional)
  requires: Aspartate--ammonia ligase (EC 6.3.1.1) OR asparagine synthase (glutamine-hydrolysing) (EC 6.3.5.4)
L-Asparagine + 2-Oxo acid <=> 2-Oxosuccinamate + L-Amino acid (rxn05984; conditional)
Acetyl-CoA + L-Aspartate <=> CoA + H+ + N-Acetyl-L-aspartate (rxn00344; conditional)
H2O + N-Acetyl-L-aspartate <=> Acetate + L-Aspartate (rxn00345; conditional)
L-Aspartate <=> NH3 + Fumarate (rxn00347; conditional)
  requires: Aspartate ammonia-lyase (EC 4.3.1.1)
Adenylosuccinate <=> AMP + Fumarate (rxn00800; conditional)
  requires: Adenylosuccinate lyase (EC 4.3.2.2) OR adenylosuccinate lyase (EC 4.3.2.2)
L-Argininosuccinate <=> L-Arginine + Fumarate (rxn00802; conditional)
  requires: Argininosuccinate lyase (EC 4.3.2.1)
L-Aspartate <=> D-Aspartate (rxn00348; conditional)
H2O + NADP + 4-Oxobutanoate => NADPH + Succinate + 2 H+ (rxn00509; conditional)
  requires: Succinate-semialdehyde dehydrogenase [NADP+] (EC 1.2.1.16)
GTP + L-Aspartate + IMP => Phosphate + GDP + 2 H+ + Adenylosuccinate (rxn00838; conditional)
  requires: Adenylosuccinate synthetase (EC 6.3.4.4)
ATP + L-Aspartate + Citrulline <=> PPi + AMP + H+ + L-Argininosuccinate (rxn01434; conditional)
  requires: Argininosuccinate synthase (EC 6.3.4.5)